Reaction: Maleylacetate + 2 H(+) = cis-4-carboxymethylenebut-2-en-4-olide + H2O
Mass and charge balanced.
Compounds:
- Maleylacetate (MNXM1363850; seedM:cpd01498), C6H4O5, charge -2, SMILES O=C([O-])/C=C\C(=O)CC(=O)[O-]
- H(+) (MNXM1; mnx:PROTON), H, charge 1, SMILES [H+]
- cis-4-carboxymethylenebut-2-en-4-olide (MNXM732407; chebi:18371), C6H4O4, charge 0, SMILES O=C(O)/C=C1\C=CC(=O)O1
- H2O (WATER; mnx:WATER), H2O, charge 0, SMILES [H]O[H]

The same reaction in each source database:
- ModelSEED: H2O + trans-4-Carboxymethylenebut-2-en-4-olide = H+ + Maleylacetate

Names: 4-carboxymethylenebut-2-en-4-olide lactonohydrolase; R06838; carboxymethylene butenolide hydrolase; carboxymethylenebutenolidase; dienelactone hydrolase; maleylacetate enol-lactonase; RXN-9868.d
EC numbers: 3.1.1.45 (carboxymethylenebutenolidase)
Source identifiers: ModelSEED rxn04653, ModelSEED rxn38509
MetaNetX MNXR197907
